GCM1 (GCM transcription factor 1)
Homo sapiens, OmniPath curated transcription factor targets

Targets, with the resources that list them (5):
- MFSD2A (MFSD2 lysolipid transporter A, lysophospholipid): CollecTRI, DoRothEA, ExTRI, NTNU.Curated, TRRUST; PMID 20484742
- HIF1AN (hypoxia inducible factor 1 subunit alpha inhibitor): KEGG
- ERVFRD-1 (endogenous retrovirus group FRD member 1, envelope): CollecTRI, DoRothEA, ExTRI, TRRUST; PMID 20484742
- ERVW-1 (endogenous retrovirus group W member 1, envelope): CollecTRI, DoRothEA, ExTRI, TRRUST; PMID 12397062, 16166624, 16528103, 19692500, 23867755, 24478419
- PGF (placental growth factor): CollecTRI, DoRothEA, ExTRI, GEREDB, TRRUST; PMID 18160678
